PSG1
Organism: Homo sapiens
Identifier: P11464
Protein name: Pregnancy-specific beta-1-glycoprotein 1

Regulation collected from pathway and interaction resources:
- AR (Androgen receptor) regulates transcription of PSG1 [HTRIdb; PMID 20610535]
- MYBL2 (Myb-related protein B) induces transcription of PSG1 [RegNetwork, TRED, TRRUST, DoRothEA confidence A; PMID 14613485]
- Transcription factors without a cited paper, each regulates transcription of PSG1: ESR1 [PAZAR, RegNetwork, TRED, DoRothEA confidence A]
- Binding partners, no direction known: UTP14A [HPRD, SPIKE; PMID 16169070]

Intercellular roles and location: extracellular, ligand, secreted